# Buprenorphine Drug Metabolism Action Pathway (SMP0143354, PW145022)

Organism: Homo sapiens
Category: Metabolite Pathway / Drug Action

## Compounds and other labels in the diagram
Buprenorphine